Pathway figure: Role of HDACs in optic nerve damage-induced nuclear atrophy of retinal ganglion cells
Paper: Role of HDACs in optic nerve damage-induced nuclear atrophy of retinal ganglion cells. Heather M. Schmitt, et al. Neurosci Lett. ;625:11-15. PMC5125391, F2
Candidate Homo sapiens genes, from OCR of the figure and alias matching: HDAC1, HDAC2, BBC3, HDAC3, BAX, GSK3B

Caption: HDAC1 and HDAC2 reportedly activate p53 by deacetylating its K381 and K382 residues, where it leads to an increase in the expression of genes involved in apoptosis, including, Bbc3 (PUMA), and Bim [–]. These BH3-only activator proteins then facilitate the activation of BAX, leading to caspase activity and the activation of an endonuclease that digests DNA. HDAC2 may have an additional function in silencing other p53-target genes, such as p21. In this mechanism, HDAC2 is associated with FOXO3a, which recruits it to the p21 promoter site, where it deacetylates histones in this region and represses transcription []. HDAC3 plays a primary role in histone deacetylation, and heterochromatin formation [, ]. In neurons, HDAC3 is activated by phosphorylation from GSK3β serine/threonine kinase, which becomes active when the PI3K/Akt signaling pathway is attenuated by loss of trophic factor support [].
